Signaling by Amylin mediated by IAPP ligand activating CALCR-RAMP3 (AMYR3) receptor complex (Human)
GO-CAM causal activity model. Organism: Homo sapiens.
Gene products: ADCY6, CALCR, CALCRL, GNAS, IAPP, RAMP3

Activities in causal order:
1. hormone activity, enabled by IAPP [GO_REF:0000024]
   input: CALCR [PMID 35324283]
   occurs in: extracellular region [PMID 17374526]
   part of: amylin receptor 3 signaling pathway [PMID 35324283]
   directly positively regulates (+) step 3 (CALCR amylin receptor activity) [PMID 32296767]
2. coreceptor activity, enabled by RAMP3 [PMID 35324283]
   input: CALCR [PMID 35324283]
   occurs in: plasma membrane [PMID 9620797]
   part of: amylin receptor 3 signaling pathway (transports or maintains localisation of CALCRL) [PMID 35324283]
   directly positively regulates (+) step 3 (CALCR amylin receptor activity) [PMID 17916776]
3. amylin receptor activity, enabled by CALCR [PMID 35324283]
   input: GNAS [PMID 35324283]
   occurs in: plasma membrane [PMID 7588285]
   part of: adenylate cyclase-activating G protein-coupled receptor signaling pathway (part of amylin receptor 3 signaling pathway) [PMID 35324283]
   directly positively regulates (+) step 4 (GNAS G protein activity) [PMID 37963465]
4. G protein activity, enabled by GNAS [PMID 17110384]
   occurs in: cytoplasmic side of plasma membrane [PMID 12135370]
   part of: adenylate cyclase-activating G protein-coupled receptor signaling pathway [PMID 17110384]
   directly positively regulates (+) step 5 (ADCY6 adenylate cyclase activity) [PMID 17110384]
5. adenylate cyclase activity, enabled by ADCY6 [PMID 17916776, PMID 23842570]
   output: 3',5'-cyclic AMP [PMID 17916776, PMID 23842570]
   part of: adenylate cyclase-activating G protein-coupled receptor signaling pathway [PMID 17110384]